MNXR107080: arachidonate,reduced acceptor:oxygen oxidoreductase

Reaction: Reduced acceptor (MNXM1102419) + (5Z,8Z,11Z,14Z)-eicosatetraenoate (MNXM1107770) + 2 O2 (MNXM735438) = prostaglandin H2 (MNXM730289) + Acceptor (MNXM8975) + H2O (WATER)
Not balanced or not checked.
EC numbers: 1.14.99.1 (prostaglandin-endoperoxide synthase)

The same reaction in each source database:
- KEGG R01599 (arachidonate,reduced acceptor:oxygen oxidoreductase): Arachidonate + Reduced acceptor + 2 Oxygen <=> Prostaglandin H2 + Acceptor + H2O
